MNXR144319: keratan-sulfate endo-1,4-beta-galactosidase

Reaction: Gal-beta1->3GlcNAc-beta1->3Gal (MNXM167765) + 4-nitrophenyl beta-D-glucoside (MNXM731468) = Gal-beta1->3GlcNAc-beta1->3Gal-beta1->4Glc-beta-pNP (MNXM167767) + H2O (WATER)
Not balanced or not checked.
Compounds:
- Gal-beta1->3GlcNAc-beta1->3Gal (MNXM167765; sabiorkM:25310)
- 4-nitrophenyl beta-D-glucoside (MNXM731468; chebi:90259), C12H15NO8, charge 0, SMILES O=[N+]([O-])C1=CC=C(O[C@@H]2O[C@H](CO)[C@@H](O)[C@H](O)[C@H]2O)C=C1
- Gal-beta1->3GlcNAc-beta1->3Gal-beta1->4Glc-beta-pNP (MNXM167767; sabiorkM:25324)
- H2O (WATER; mnx:WATER), H2O, charge 0, SMILES [H]O[H]
EC numbers: 3.2.1.103 (keratan-sulfate endo-1,4-beta-galactosidase)

The same reaction in each source database:
- SABIO-RK 10445: H2O + Gal-beta1->3GlcNAc-beta1->3Gal-beta1->4Glc-beta-pNP = p-Nitrophenyl-beta-D-glucoside + Gal-beta1->3GlcNAc-beta1->3Gal
